Drug: Deslorelin (USAN/INN)
KEGG drug D03694

Properties:
  Formula: C64H83N17O12
  Exact mass: 1281.6407
  Mol weight: 1282.4505

Efficacy:
  Antineoplastic, Gonadotropin-releasing hormone receptor agonist (veterinary)

Targets:
  GNRHR

Pathways of the targets:
  Neuroactive ligand-receptor interaction (ko04080)
  GnRH signaling pathway (ko04912)

Class:
  Antineoplastic
  DG01494  Gonadotropin-releasing hormone receptor agonist

Comment:
  synthetic analog of gonadotropin-releasing hormone (GnRH)

Cross-references:
  CAS: 57773-65-6
  PubChem: 47205885
  ChEMBL: CHEMBL2365665
  NIKKAJI: J533.712G
